One subsystem of OptFlux repository model iJK849, a genome-scale metabolic model of an organism that the file does not name: 1 reaction.

reaction | equation | compartment | EC | gene rule | PMID
NADP malic enzyme (Oxaloacetate-decarboxylating?) (NADP) | mal + NADP+ => pyr + CO2 + NADPH + H+ | cytosol | 1.1.1.40 | - | -

Subsystem: malate, C4